Mitochondrial pathways of apoptosis and venetoclax mechanism of action
Venetoclax-based Therapies for Acute Myeloid Leukemia. Veronica A. Guerra, et al. Best Pract Res Clin Haematol. ;32(2):145-153. PMC6581210, Figure 1

Mitochondrial pathways of apoptosis and venetoclax mechanism of action. In response to cellular stress, the pro-apoptotic proteins BAX and BAK are translocated to the mitochondria and induce the permeabilization of the outer mitochondrial membrane with release of cytochrome c (Cyt C) into the cytoplasm. The Cyt C/Apaf-1 complex activates caspase 9 and the caspase cascade, inducing apoptosis. The mitochondrial pathway is regulated by pro-apoptotic BH3-only proteins, which activate BAX and inhibit BCL-2 and MCL-1. BCL-2, MCL-1 and BCL-X regulate cell survival by inactivation of the pro-apoptotic proteins. Venetoclax triggers apoptosis by selective inhibition of BCL-2, leading to the release of Cyt C and cell death.

Candidate Homo sapiens genes, from OCR of the figure and alias matching: BAD, BID, BAX, BIK
